Organism: Mus musculus
Source: PhosphoSitePlus kinase-substrate dataset
Notation: residue and position, then seven residues on each side, with modifiable residues in lower case

Substrates (1):
- Bsn (bassoon): S2860 KTLQRsLsDPKPLsP (in vitro, rat kinase)

Kinase: Rps6ka6 (ribosomal protein S6 kinase A6)
